levomethadone
Type: chemical
Organism: Homo sapiens
Identifier: CHEBI:136003

Targets:
1. levomethadone (chemical) up-regulates the activity of OPRD1 by chemical activation. PMID 9686407
2. levomethadone (chemical) up-regulates the activity of OPRK1 by chemical activation. PMID 9686407
3. levomethadone (chemical) up-regulates the activity of OPRM1 by chemical activation. PMID 9686407